iPC815: Folate Metabolism
Organism: Yersinia pestis CO92
4 reactions and 6 genes.

1. Glycine Cleavage System, EC 1.4.4.2, 1.8.1.4, 2.1.2.10
   Glycine + NAD+ + 5,6,7,8-Tetrahydrofolate => CO2 + 5,10-Methylenetetrahydrofolate + NADH + Ammonium  (cytosol)
   Genes: gcvH [YPO0906] and gcvP [YPO0905] and gcvT [YPO0907] and lpdA [YPO3417]

2. Methylenetetrahydrofolate dehydrogenase (NADP), EC 1.5.1.5
   5,10-Methylenetetrahydrofolate + NADP+ <=> 5,10-Methenyltetrahydrofolate + NADPH  (cytosol)
   Genes: folD [YPO2824]

3. Methenyltetrahydrofolate cyclohydrolase, EC 3.5.4.9, 1.5.1.15
   H2O + 5,10-Methenyltetrahydrofolate <=> 10-Formyltetrahydrofolate + H+  (cytosol)
   Genes: folD [YPO2824]

4. 5,10-methylenetetrahydrofolate reductase (NADH), EC 1.5.1.20
   2 H+ + 5,10-Methylenetetrahydrofolate + NADH => 5-Methyltetrahydrofolate + NAD+  (cytosol)
   Genes: metF [YPO0117]

Genes: gcvH, gcvP, gcvT, lpdA, folD, metF